Organism: Homo sapiens
Source: HPMR, subclass

Members (5):
1. TLR3, TLR5, TLR7, TLR8, TLR9

Category: TLR9 (Toll)